A biodegradation map

This pathway was contributed by Debora Käer, Eawag.

Valsartan is a pharmaceutical used for hypertension treatment. It is a second class of angiotensin II receptor antagonist (Biswas et al., 2010).

In laboratory batch experiments with activated sludge from a membrane bioreactor, the main transformation products observed were the products of enzymatic dealkylation, subsequent enzymatic hydrolysis and oxidative deamination of the resulting amine to yield valsartan acid (Helbling et al., 2010). The transformation products found in the membrane bioreactor were also found to be formed in sludge from conventional activated sludge treatment. Valsartan acid was found to be mostly stable under these conditions (Kern et al., 2010).

The following is a text-format valsartan map. Mixed bacterial cultures from activated sludge treatment can initiate the pathway. Follow the links for more information on compounds or reactions. This map is also available in graphic (4k) format.

Valsartan
Aerobic mixed culture
from activated sludge treatment
|
| valsartan
| oxidoreductase
|
v
Dealkylated valsartan
|
  | dealkylated valsartan
| hydrolase
|
v
Amino-valsartan
|
| amino-valsartan
| oxidoreductase
|
v
[2'-(1H-tetrazol-5-yl)biphenyl-4-yl]acetaldehyde
|
| [2'-(1H-tetrazol-5-yl)biphenyl-4-yl]acetaldehyde
| oxidoreductase
|
v
Valsartan acid

Map: Valsartan Pathway Map